Organism: Buchnera aphidicola subsp. Baizongia pistaciae (strain Bp)

Sub-pathway: acetyl-CoA from acetate
Step 1 of 2: Acetate kinase, gene ackA (bbp_164), UniProt Q89AS8, EC 2.7.2.1
  acetate + ATP = acetyl phosphate + ADP [RHEA:11352]
  Cofactors: Mg(2+), Mn(2+)
  Location: Cytoplasm
  Function: Catalyzes the formation of acetyl phosphate from acetate and ATP. Can also catalyze the reverse reaction.
  Evidence for the pathway: by sequence model
Step 2 of 2: Phosphate acetyltransferase, gene pta (bbp_165), UniProt Q89AS7, EC 2.3.1.8
  acetyl-CoA + phosphate = acetyl phosphate + CoA [RHEA:19521]
  Location: Cytoplasm
  Function: Involved in acetate metabolism.

Pathway: acetyl-CoA biosynthesis (metabolic intermediate biosynthesis) in Buchnera aphidicola subsp. Baizongia pistaciae (strain Bp).
